Causal activity model. Organism: Danio rerio.

1. activity of tubgcp6 [PMID 42092188]
   is causally upstream of or within asymmetric protein localization involved in cell fate determination [PMID 42092188]
2. activity of tubgcp6 [PMID 42092188]
   is causally upstream of or within hematopoietic stem cell differentiation [PMID 42092188]

Gene products: tubgcp6

Model: Regulation of asymmetric cell division during hematopoietic stem cell differentiation enabled by tubgcp6 Drer